A biosynthetic gene cluster
Organism: Cystobacter sp. SBCb004 (NCBI taxon 764904)
Biosynthetic class: NRPS, Type I
Locus: MK047651.1, positions 1-33648. Evidence linking the locus to the compound: Heterologous expression
Annotation: completeness unknown, quality questionable, entry retired (Duplicate of BGC0001834).

References: PMID 30995838

This cluster makes argyrin F, argyrin E, argyrin H, argyrin B and 4 more (MIBiG BGC0002589).

Compounds
argyrin F: SMILES C[C@@H]1C(=O)NC(=C)C(=O)N(CC(=O)N[C@@H](C2=NC(=CS2)C(=O)N[C@H](C(=O)N[C@H](C(=O)NCC(=O)N1)CC3=CNC4=C3C(=CC=C4)OC)CC5=CNC6=CC=CC=C65)CO)C; database ids npatlas:NPA012052
argyrin E: SMILES C[C@@H]1C(=O)NC(=C)C(=O)N(CC(=O)NCC2=NC(=CS2)C(=O)N[C@H](C(=O)N[C@H](C(=O)NCC(=O)N1)CC3=CNC4=C3C(=CC=C4)OC)CC5=CNC6=CC=CC=C65)C; database ids npatlas:NPA003175
argyrin H: SMILES CC1C(=O)NC(=C)C(=O)N(CC(=O)NCC2=NC(=CS2)C(=O)NC(C(=O)NC(C(=O)NCC(=O)N1)CC3=CNC4=C3C(=CC=C4)OC)CC5=CNC6=CC=CC=C65)C; database ids npatlas:NPA008816
argyrin B: SMILES CC[C@@H]1C(=O)NC(=C)C(=O)N(CC(=O)N[C@@H](C2=NC(=CS2)C(=O)N[C@H](C(=O)N[C@H](C(=O)NCC(=O)N1)CC3=CNC4=C3C(=CC=C4)OC)CC5=CNC6=CC=CC=C65)C)C; database ids npatlas:NPA011969
argyrin G: SMILES CC[C@@H]1C(=O)NC(=C)C(=O)N(CC(=O)N[C@@H](C2=NC(=CS2)C(=O)N[C@H](C(=O)N[C@H](C(=O)NCC(=O)N1)CC3=CNC4=C3C(=CC=C4)OC)CC5=CNC6=CC=CC=C65)CO)C; database ids npatlas:NPA005591
argyrin D: SMILES CC[C@@H]1C(=O)NC(=C)C(=O)N(CC(=O)N[C@@H](C2=NC(=CS2)C(=O)N[C@H](C(=O)N[C@H](C(=O)NCC(=O)N1)CC3=C(NC4=C3C(=CC=C4)OC)C)CC5=CNC6=CC=CC=C65)C)C; database ids npatlas:NPA005624
argyrin A: SMILES C[C@@H]1C(=O)NC(=C)C(=O)N(CC(=O)N[C@@H](C2=NC(=CS2)C(=O)N[C@H](C(=O)N[C@H](C(=O)NCC(=O)N1)CC3=CNC4=C3C(=CC=C4)OC)CC5=CNC6=CC=CC=C65)C)C; database ids npatlas:NPA019486
argyrin C: SMILES C[C@@H]1C(=O)NC(=C)C(=O)N(CC(=O)N[C@@H](C2=NC(=CS2)C(=O)N[C@H](C(=O)N[C@H](C(=O)NCC(=O)N1)CC3=C(NC4=C3C(=CC=C4)OC)C)CC5=CNC6=CC=CC=C65)C)C; database ids npatlas:NPA019021

See also: BGC0001834